Betacoronavirus hemagglutinin-esterase
KEGG ortholog K24546
Symbol: HE
EC: 3.1.1.53

[Functional classification]
  KEGG Orthology (KO) > Brite Hierarchies > Viral protein families > Viral proteins
  Enzymes > 3. Hydrolases > 3.1  Acting on ester bonds > 3.1.1  Carboxylic-ester hydrolases > 3.1.1.53  sialate O-acetylesterase
  Viral proteins > +ssRNA viruses > Coronavirus

[Cross-references]
  GO: 0001681

[References]
  Woo PC et al. Characterization and complete genome sequence of a novel coronavirus, coronavirus HKU1, from patients with pneumonia. J Virol 79:884-95 (2005) PMID:15613317
  Hurdiss DL et al. Cryo-EM structure of coronavirus-HKU1 haemagglutinin esterase reveals architectural changes arising from prolonged circulation in humans. Nat Commun 11:4646 (2020) PMID:32938911
